Caption: a Aerobic glycolysis is a hallmark of cancer metabolism. During this process, most glucose-derived pyruvate is secreted extracellularly as lactate, and glutamine becomes a conditionally essential amino acid. Glutaminolysis sustains mitochondrial function, supplying TCA cycle metabolites such as αKG and generating diverse biomolecules, including NEAAs, NADPH, and nucleotides. Increased glutamine flux into the mitochondrial matrix via the SLC1A5 variant can enhance glutaminolysis and lead to metabolic reprogramming toward enhanced aerobic glycolysis. b Glutamine-derived α-KG activates the mTORC1 signaling pathway, resulting in aerobic glycolysis and protein translation, which are crucial for tumor proliferation. c During glutaminolysis, ammonium ions are generated via a deamidation reaction catalyzed by glutaminase and glutamate dehydrogenase. Most ammonium ions are used as a nitrogen source for nucleotide biosynthesis and are disposed of via the urea cycle, but an excess of ammonium ions promotes autophagy. Augmented autophagy is associated with drug resistance by enhancing aerobic glycolysis and is involved in cancer cell survival, progression, and metastasis. Gln glutamine, Glu glutamate, α-KG a-ketoglutarate, PHD prolyl hydroxylase.
Paper: Glutamine reliance in cell metabolism. Hee Chan Yoo, et al. Exp Mol Med. 2020 Sep;52(9):1496-1516. PMC8080614, F6
Pathway figure: Metabolic reprogramming induced by glutamine metabolism
